Organism: Saccharomyces cerevisiae S288C
Source: Gene Ontology annotations (SGD)

Targets (1):
- PHO85 (S000005952), cyclin-dependent serine/threonine-protein kinase PHO85: target of cyclin-dependent protein serine/threonine kinase regulator activity, direct assay, PMID 9032248

Protein: CLG1
Regulator gene: S000003183, Clg1p
